Reaction: FAD + Stearoyl-CoA <-> FADH2 + trans-2-Octadecenoyl-CoA (SABIO-RK)

Homo sapiens: long-chain-acyl-CoA dehydrogenase (EC 1.3.8.8), ACADM (P11310). Source: Purification and properties of short chain acyl-CoA, medium chain acyl-CoA, and isovaleryl-CoA dehydrogenases from human liver (PMID 3597357).
  - FAD + Stearoyl-CoA => trans-2-Octadecenoyl-CoA + FADH2; tissue liver; activated by Phenazine methosulfate
  - Stearoyl-CoA + FAD => trans-2-Octadecenoyl-CoA + FADH2; tissue liver; activated by Electron-transferring flavoprotein
Rattus norvegicus: long-chain-acyl-CoA dehydrogenase (EC 1.3.8.8), Acadl (P15650). Source: Purification and characterization of short-chain, medium-chain, and long-chain acyl-CoA dehydrogenases from rat liver mitochondria. Isolation of the holo- and apoenzymes and conversion of the apoenzyme to the holoenzyme (PMID 3968063).
  - FAD + Stearoyl-CoA => trans-2-Octadecenoyl-CoA + FADH2; tissue liver; activated by Phenazine methosulfate; pH 8, 32 °C; concentration(unknown compound) 0.002 to 0.02 mg/ml, concentration(FAD) 0.0001 M, kcat/Km(Stearoyl-CoA) 8.3e+05 M^-1 s^-1, concentration(Phenazine methosulfate) 0.003 M, concentration(Stearoyl-CoA) 0.0001 M, kcat 4.5 s^-1, Km(Stearoyl-CoA) 5.4e-06 M